Smad3-Hdac-Runx2 complex
Organism: Rattus norvegicus
Source: CORUM 5.0

Subunits:
1. Hdac4
2. Hdac5
3. Runx2
4. Smad3